oryzalin
Xenopus laevis, Comparative Toxicogenomics Database, MeSH C012465

Interactions in context:
- oryzalin inhibits the reaction [[6-fluorotestosterone co-treated with Norgestrel] binds to and results in increased activity of AR.L protein] (PMID 33049310)
- oryzalin binds to and results in increased activity of ESR1.L protein (PMID 33049310)
- oryzalin binds to and results in increased activity of ESR2.L protein (PMID 33049310)
- oryzalin binds to and results in increased activity of THRA.L protein (PMID 33049310)
